Text mining of the figure suggests these Homo sapiens genes: MT-TA, CBS, EIF2A, NLRP3

Caption: Protein and Essential Amino Acid Restriction Induces the Transsulfuration Pathway and the Integrated Stress Response to Regulate Immune ResponseInduction of the transsulfuration pathway leads to production of byproducts such as hydrogen sulfide, which can reduce NLRP3 inflammasome-mediated inflammation and promote and maintain regulatory T cell differentiation. Low amino acid availability leads to the interaction of amino acid sensors such as Sestrin 2 and SAMTOR with GATOR2 and GATOR1, respectively, to restrict mTORC1 activation. Furthermore, sensing of uncharged amino acids by GCN2 and lack of glutathione by PERK further inhibits mTORC1 and leads to the activation of eIF2α, stress response genes, and autophagy, inhibiting NLRP3 inflammasome-mediated inflammation and Th17 responses.
Paper: Dietary Regulation of Immunity. Aileen H. Lee, et al. Immunity. 2020 Sep 15;53(3):510-523. PMC7491384, F3
Pathway figure: Dietary Regulation of Immunity
